Data on one enzyme class from the literature (BRENDA) (part 2 of 3)
Reaction: D-glucose 6-phosphate + NAD(P)+ = 6-phospho-D-glucono-1,5-lactone + NAD(P)H + H+
KM in Leuconostoc mesenteroides: 0.16 mM for NAD+ (25°C, pH 7.6, wild-type enzyme) [Lee 1992]; 0.239 mM for D-glucose 6-phosphate (25°C, pH 7.6, cosubstrate: NADP+, mutant enzyme K21R) [Lee 1992]; 0.24 mM for NAD+ (25°C, pH 7.6, mutant enzyme K21R) [Lee 1992]; 0.52 mM for NAD+ (25°C, pH 7.6, mutant enzyme K21Q) [Lee 1992]; 2.5 mM for D-glucose 6-phosphate (25°C, pH 7.6, cosubstrate: NAD+, mutant enzyme K21Q) [Lee 1992]; 6.07 mM for D-glucose 6-phosphate (25°C, pH 7.6, cosubstrate: NADP+, mutant enzyme K21Q) [Lee 1992]; 0.181 mM for D-glucose 6-phosphate (free enzyme, with NADP+ as cosubstrate, at pH 7.5 and 37°C) [Cumana 2013]; 0.228 mM for D-glucose 6-phosphate (tetraethyl orthosilicate-gel-immobilized enzyme, with NADP+ as cosubstrate, at pH 7.5 and 37°C) [Cumana 2013]
kcat in Leuconostoc mesenteroides: 522 s-1 for D-glucose 6-phosphate (wild type enzyme, with NADP+ as cosubstrate, in 33 mM Tris-HCl, pH 7.6, at 25°C) [Levy 1996]; 825 s-1 for NADP+ (25°C, pH 7.6, mutant enzyme R46Q) [Levy 1996]; 825 s-1 for D-glucose 6-phosphate (25°C, pH 7.6, mutant enzyme R46Q) [Levy 1996]; 825 s-1 for D-glucose 6-phosphate (mutant enzyme R46Q, with NAD+ as cosubstrate, in 33 mM Tris-HCl, pH 7.6, at 25°C) [Levy 1996]; 887 s-1 for NADP+ (25°C, pH 7.6, mutant enzyme R46Q) [Levy 1996]; 887 s-1 for D-glucose 6-phosphate (25°C, pH 7.6, mutant enzyme R46Q) [Levy 1996]; 887 s-1 for D-glucose 6-phosphate (mutant enzyme R46Q, with NADP+ as cosubstrate, in 33 mM Tris-HCl, pH 7.6, at 25°C) [Levy 1996]; 1125 s-1 for D-glucose 6-phosphate (wild type enzyme, with NAD+ as cosubstrate, in 33 mM Tris-HCl, pH 7.6, at 25°C) [Levy 1996]; 1535 s-1 for NADP+ (25°C, pH 7.6, mutant enzyme R46A) [Levy 1996]; 1535 s-1 for D-glucose 6-phosphate (25°C, pH 7.6, mutant enzyme R46A) [Levy 1996]; 1535 s-1 for D-glucose 6-phosphate (mutant enzyme R46A, with NAD+ as cosubstrate, in 33 mM Tris-HCl, pH 7.6, at 25°C) [Levy 1996]; 1800 s-1 for NADP+ (25°C, pH 7.6, mutant enzyme R46A) [Levy 1996]; 1800 s-1 for D-glucose 6-phosphate (25°C, pH 7.6, mutant enzyme R46A) [Levy 1996]; 1800 s-1 for D-glucose 6-phosphate (mutant enzyme R46A, with NADP+ as cosubstrate, in 33 mM Tris-HCl, pH 7.6, at 25°C) [Levy 1996]; 0.6 s-1 for D-glucose 6-phosphate (25°C, pH 7.8, cosubstrate: NADP+, mutant enzyme P149V) [Vought 2000]; 0.6 s-1 for NADP+ (25°C, pH 7.8, mutant enzyme P149V) [Vought 2000]; 2.7 s-1 for D-glucose 6-phosphate (25°C, pH 7.8, cosubstrate: NAD+, mutant enzyme P149V) [Vought 2000]; 2.7 s-1 for NAD+ (25°C, pH 7.8, mutant enzyme P149V) [Vought 2000]; 8.5 s-1 for D-glucose 6-phosphate (25°C, pH 7.8, cosubstrate: NADP+, mutant enzyme P149G) [Vought 2000]; 8.5 s-1 for NADP+ (25°C, pH 7.8, mutant enzyme P149G) [Vought 2000]; 17.5 s-1 for D-glucose 6-phosphate (25°C, pH 7.8, cosubstrate: NAD+, mutant enzyme P149G) [Vought 2000]; 17.5 s-1 for NAD+ (25°C, pH 7.8, mutant enzyme P149G) [Vought 2000]; 75.2 s-1 for D-glucose 6-phosphate (25°C, pH 7.8, cosubstrate: NADP+, mutant enzyme D374Q) [Vought 2000]; 75.2 s-1 for NADP+ (25°C, pH 7.8, mutant enzyme D374Q) [Vought 2000]; 183 s-1 for D-glucose 6-phosphate (25°C, pH 7.8, cosubstrate: NADP+, mutant enzyme Y415F) [Vought 2000]; 183 s-1 for NADP+ (25°C, pH 7.8, mutant enzyme Y415F) [Vought 2000]; 208 s-1 for D-glucose 6-phosphate (25°C, pH 7.8, cosubstrate: NAD+, mutant enzyme D374Q) [Vought 2000]
kcat in Leuconostoc mesenteroides: 208 s-1 for NAD+ (25°C, pH 7.8, mutant enzyme D374Q) [Vought 2000]; 235 s-1 for D-glucose 6-phosphate (25°C, pH 7.8, cosubstrate: NADP+, mutant enzyme Q47A) [Vought 2000]; 235 s-1 for NADP+ (25°C, pH 7.8, mutant enzyme Q47A) [Vought 2000]; 255 s-1 for D-glucose 6-phosphate (25°C, pH 7.8, cosubstrate: NAD+, mutant enzyme K182Q) [Vought 2000]; 255 s-1 for NAD+ (25°C, pH 7.8, mutant enzyme K182Q) [Vought 2000]; 263 s-1 for D-glucose 6-phosphate (25°C, pH 7.8, cosubstrate: NADP+, mutant enzyme Y179F) [Vought 2000]; 263 s-1 for NADP+ (25°C, pH 7.8, mutant enzyme Y179F) [Vought 2000]; 308 s-1 for D-glucose 6-phosphate (25°C, pH 7.8, cosubstrate: NADP+, mutant enzyme K182Q) [Vought 2000]; 308 s-1 for NADP+ (25°C, pH 7.8, mutant enzyme K182Q) [Vought 2000]; 317 s-1 for D-glucose 6-phosphate (25°C, pH 7.8, cosubstrate: NAD+, mutant enzyme Y415F) [Vought 2000]; 317 s-1 for NAD+ (25°C, pH 7.8, mutant enzyme Y415F) [Vought 2000]; 378 s-1 for D-glucose 6-phosphate (25°C, pH 7.8, cosubstrate: NADP+, mutant enzyme T14S) [Vought 2000]; 378 s-1 for NADP+ (25°C, pH 7.8, mutant enzyme T14S) [Vought 2000]; 403 s-1 for D-glucose 6-phosphate (25°C, pH 7.8, cosubstrate: NADP+, mutant enzyme K343R) [Vought 2000]; 403 s-1 for NADP+ (25°C, pH 7.8, mutant enzyme K343R) [Vought 2000]; 475 s-1 for D-glucose 6-phosphate (25°C, pH 7.8, cosubstrate: NAD+, mutant enzyme Y179F) [Vought 2000]; 475 s-1 for NAD+ (25°C, pH 7.8, mutant enzyme Y179F) [Vought 2000]; 552 s-1 for D-glucose 6-phosphate (25°C, pH 7.8, cosubstrate: NADP+, mutant enzyme Q47E) [Vought 2000]; 552 s-1 for NADP+ (25°C, pH 7.8, mutant enzyme Q47E) [Vought 2000]; 577 s-1 for D-glucose 6-phosphate (25°C, pH 7.8, cosubstrate: NAD+, mutant enzyme Q47A) [Vought 2000]; 577 s-1 for NAD+ (25°C, pH 7.8, mutant enzyme Q47A) [Vought 2000]; 583 s-1 for D-glucose 6-phosphate (25°C, pH 7.8, cosubstrate: NAD+, mutant enzyme T14S) [Vought 2000]; 583 s-1 for NAD+ (25°C, pH 7.8, mutant enzyme T14S) [Vought 2000]; 585 s-1 for D-glucose 6-phosphate (25°C, pH 7.8, cosubstrate: NADP+, mutant enzyme K182R) [Vought 2000]; 585 s-1 for NADP+ (25°C, pH 7.8, mutant enzyme K182R) [Vought 2000]; 632 s-1 for D-glucose 6-phosphate (25°C, pH 7.8, cosubstrate: NADP+, mutant enzyme T14A) [Vought 2000]; 632 s-1 for NADP+ (25°C, pH 7.8, mutant enzyme T14A) [Vought 2000]; 633 s-1 for D-glucose 6-phosphate (25°C, pH 7.8, cosubstrate: NADP+, mutant enzyme R46E) [Vought 2000]; 633 s-1 for NADP+ (25°C, pH 7.8, mutant enzyme R46E) [Vought 2000]
kcat in Leuconostoc mesenteroides: 658 s-1 for D-glucose 6-phosphate (25°C, pH 7.8, cosubstrate: NAD+, mutant enzyme R46E) [Vought 2000]; 658 s-1 for NAD+ (25°C, pH 7.8, mutant enzyme R46E) [Vought 2000]; 712 s-1 for D-glucose 6-phosphate (25°C, pH 7.8, cosubstrate: NADP+, mutant enzyme K343Q) [Vought 2000]; 712 s-1 for NADP+ (25°C, pH 7.8, mutant enzyme K343Q) [Vought 2000]; 750 s-1 for D-glucose 6-phosphate (25°C, pH 7.8, cosubstrate: NAD+, mutant enzyme K343R) [Vought 2000]; 750 s-1 for NAD+ (25°C, pH 7.8, mutant enzyme K343R) [Vought 2000]; 808 s-1 for D-glucose 6-phosphate (25°C, pH 7.8, cosubstrate: NAD+, mutant enzyme Q47E) [Vought 2000]; 808 s-1 for D-glucose 6-phosphate (25°C, pH 7.8, cosubstrate: NAD+, mutant enzyme T14A) [Vought 2000]; 808 s-1 for NAD+ (25°C, pH 7.8, mutant enzyme Q47E) [Vought 2000]; 808 s-1 for NAD+ (25°C, pH 7.8, mutant enzyme T14A) [Vought 2000]; 850 s-1 for D-glucose 6-phosphate (25°C, pH 7.8, cosubstrate: NAD+, mutant enzyme K343Q) [Vought 2000]; 850 s-1 for NAD+ (25°C, pH 7.8, mutant enzyme K343Q) [Vought 2000]; 1068 s-1 for D-glucose 6-phosphate (25°C, pH 7.8, cosubstrate: NAD+, mutant enzyme K182R) [Vought 2000]; 1068 s-1 for NAD+ (25°C, pH 7.8, mutant enzyme K182R) [Vought 2000]; 100 s-1 for D-glucose 6-phosphate (25°C, pH 7.6, cosubstrate: NADP+, mutant enzyme K21Q) [Lee 1992]; 100 s-1 for NADP+ (25°C, pH 7.6, mutant enzyme K21Q) [Lee 1992]; 365 s-1 for D-glucose 6-phosphate (25°C, pH 7.6, cosubstrate: NAD+, mutant enzyme K21R) [Lee 1992]; 365 s-1 for NAD+ (25°C, pH 7.6, mutant enzyme K21R) [Lee 1992]; 522 s-1 for NADP+ (25°C, pH 7.6, wild-type enzyme) [Lee 1992]; 522 s-1 for D-glucose 6-phosphate (25°C, pH 7.6, cosubstrate: NADP+, wild-type enzyme) [Lee 1992]; 582 s-1 for D-glucose 6-phosphate (25°C, pH 7.6, cosubstrate: NADP+, mutant enzyme K21R) [Lee 1992]; 582 s-1 for NADP+ (25°C, pH 7.6, mutant enzyme K21R) [Lee 1992]; 1125 s-1 for NAD+ (25°C, pH 7.6, wild-type enzyme) [Lee 1992]; 1125 s-1 for D-glucose 6-phosphate (25°C, pH 7.6, cosubstrate: NAD+, wild-type enzyme) [Lee 1992]; 1423 s-1 for D-glucose 6-phosphate (25°C, pH 7.6, cosubstrate: NAD+, mutant enzyme K21Q) [Lee 1992]; 1423 s-1 for NAD+ (25°C, pH 7.6, mutant enzyme K21Q) [Lee 1992]
kcat/KM in Leuconostoc mesenteroides: 5.57 mM-1 s-1 for NADP+ (mutant enzyme R46A, in 33 mM Tris-HCl, pH 7.6, at 25°C) [Levy 1996]; 323 mM-1 s-1 for NADP+ (25°C, pH 7.6, mutant enzyme R46A) [Levy 1996]; 323 mM-1 s-1 for NADP+ (mutant enzyme R46Q, in 33 mM Tris-HCl, pH 7.6, at 25°C) [Levy 1996]; 1039 mM-1 s-1 for NADP+ (25°C, pH 7.6, mutant enzyme R46Q) [Levy 1996]; 1462 mM-1 s-1 for NADP+ (25°C, pH 7.6, mutant enzyme R46A) [Levy 1996]; 1462 mM-1 s-1 for NAD+ (mutant enzyme R46A, in 33 mM Tris-HCl, pH 7.6, at 25°C) [Levy 1996]; 2650 mM-1 s-1 for D-glucose 6-phosphate (mutant enzyme R46Q, with NADP+ as cosubstrate, in 33 mM Tris-HCl, pH 7.6, at 25°C) [Levy 1996]; 2656 mM-1 s-1 for D-glucose 6-phosphate (25°C, pH 7.6, mutant enzyme R46Q) [Levy 1996]; 3533 mM-1 s-1 for NAD+ (mutant enzyme R46Q, in 33 mM Tris-HCl, pH 7.6, at 25°C) [Levy 1996]; 3540 mM-1 s-1 for NADP+ (25°C, pH 7.6, mutant enzyme R46Q) [Levy 1996]; 3850 mM-1 s-1 for D-glucose 6-phosphate (mutant enzyme R46A, with NADP+ as cosubstrate, in 33 mM Tris-HCl, pH 7.6, at 25°C) [Levy 1996]; 3854 mM-1 s-1 for D-glucose 6-phosphate (25°C, pH 7.6, mutant enzyme R46A) [Levy 1996]; 4583 mM-1 s-1 for D-glucose 6-phosphate (wild type enzyme, with NADP+ as cosubstrate, in 33 mM Tris-HCl, pH 7.6, at 25°C) [Levy 1996]; 6950 mM-1 s-1 for NAD+ (wild type enzyme, in 33 mM Tris-HCl, pH 7.6, at 25°C) [Levy 1996]; 8767 mM-1 s-1 for D-glucose 6-phosphate (mutant enzyme R46A, with NAD+ as cosubstrate, in 33 mM Tris-HCl, pH 7.6, at 25°C) [Levy 1996]; 8771 mM-1 s-1 for D-glucose 6-phosphate (25°C, pH 7.6, mutant enzyme R46A) [Levy 1996]; 9267 mM-1 s-1 for D-glucose 6-phosphate (mutant enzyme R46Q, with NAD+ as cosubstrate, in 33 mM Tris-HCl, pH 7.6, at 25°C) [Levy 1996]; 9270 mM-1 s-1 for D-glucose 6-phosphate (25°C, pH 7.6, mutant enzyme R46Q) [Levy 1996]; 16250 mM-1 s-1 for D-glucose 6-phosphate (wild type enzyme, with NAD+ as cosubstrate, in 33 mM Tris-HCl, pH 7.6, at 25°C) [Levy 1996]; 65330 mM-1 s-1 for NADP+ (wild type enzyme, in 33 mM Tris-HCl, pH 7.6, at 25°C) [Levy 1996]; 0.5 mM-1 s-1 for D-glucose 6-phosphate (25°C, pH 7.8, cosubstrate: NADP+, mutant enzyme P149V) [Vought 2000]; 1.2 mM-1 s-1 for NAD+ (25°C, pH 7.8, mutant enzyme P149V) [Vought 2000]; 1.7 mM-1 s-1 for D-glucose 6-phosphate (25°C, pH 7.8, cosubstrate: NAD+, mutant enzyme P149V) [Vought 2000]; 3.34 mM-1 s-1 for D-glucose 6-phosphate (25°C, pH 7.8, cosubstrate: NADP+, mutant enzyme P149G) [Vought 2000]; 6.7 mM-1 s-1 for D-glucose 6-phosphate (25°C, pH 7.8, cosubstrate: NADP+, mutant enzyme K343Q) [Vought 2000]
kcat/KM in Leuconostoc mesenteroides: 8.9 mM-1 s-1 for D-glucose 6-phosphate (25°C, pH 7.8, cosubstrate: NADP+, mutant enzyme Y415F) [Vought 2000]; 10.2 mM-1 s-1 for NAD+ (25°C, pH 7.8, mutant enzyme P149G) [Vought 2000]; 21.7 mM-1 s-1 for D-glucose 6-phosphate (25°C, pH 7.8, cosubstrate: NAD+, mutant enzyme P149G) [Vought 2000]; 23.4 mM-1 s-1 for D-glucose 6-phosphate (25°C, pH 7.8, cosubstrate: NADP+, mutant enzyme K182Q) [Vought 2000]; 30 mM-1 s-1 for NADP+ (25°C, pH 7.8, mutant enzyme R46E) [Vought 2000]; 33.4 mM-1 s-1 for D-glucose 6-phosphate (25°C, pH 7.8, cosubstrate: NAD+, mutant enzyme K343Q) [Vought 2000]; 33.4 mM-1 s-1 for NADP+ (25°C, pH 7.8, mutant enzyme P149V) [Vought 2000]; 36.7 mM-1 s-1 for D-glucose 6-phosphate (25°C, pH 7.8, cosubstrate: NADP+, mutant enzyme K182R) [Vought 2000]; 132 mM-1 s-1 for D-glucose 6-phosphate (25°C, pH 7.8, cosubstrate: NADP+, mutant enzyme K343R) [Vought 2000]; 284 mM-1 s-1 for D-glucose 6-phosphate (25°C, pH 7.8, cosubstrate: NAD+, mutant enzyme K182R) [Vought 2000]; 351 mM-1 s-1 for NADP+ (25°C, pH 7.8, mutant enzyme P149G) [Vought 2000]; 351 mM-1 s-1 for NAD+ (25°C, pH 7.8, mutant enzyme T14A) [Vought 2000]; 367 mM-1 s-1 for NAD+ (25°C, pH 7.8, mutant enzyme D374Q) [Vought 2000]; 384 mM-1 s-1 for D-glucose 6-phosphate (25°C, pH 7.8, cosubstrate: NADP+, mutant enzyme D374Q) [Vought 2000]; 601 mM-1 s-1 for D-glucose 6-phosphate (25°C, pH 7.8, cosubstrate: NAD+, mutant enzyme K343R) [Vought 2000]; 601 mM-1 s-1 for D-glucose 6-phosphate (25°C, pH 7.8, cosubstrate: NADP+, mutant enzyme Y179F) [Vought 2000]; 618 mM-1 s-1 for D-glucose 6-phosphate (25°C, pH 7.8, cosubstrate: NADP+, mutant enzyme R46E) [Vought 2000]; 668 mM-1 s-1 for NAD+ (25°C, pH 7.8, mutant enzyme R46E) [Vought 2000]; 1553 mM-1 s-1 for D-glucose 6-phosphate (25°C, pH 7.8, cosubstrate: NAD+, mutant enzyme D374Q) [Vought 2000]; 1670 mM-1 s-1 for D-glucose 6-phosphate (25°C, pH 7.8, cosubstrate: NADP+, mutant enzyme T14A) [Vought 2000]; 1687 mM-1 s-1 for NAD+ (25°C, pH 7.8, mutant enzyme K343Q) [Vought 2000]; 2221 mM-1 s-1 for NAD+ (25°C, pH 7.8, mutant enzyme K343R) [Vought 2000]; 2304 mM-1 s-1 for D-glucose 6-phosphate (25°C, pH 7.8, cosubstrate: NADP+, mutant enzyme Q47E) [Vought 2000]; 2472 mM-1 s-1 for NAD+ (25°C, pH 7.8, mutant enzyme Q47A) [Vought 2000]; 2589 mM-1 s-1 for NAD+ (25°C, pH 7.8, mutant enzyme Y179F) [Vought 2000]; 2605 mM-1 s-1 for NAD+ (25°C, pH 7.8, mutant enzyme Q47E) [Vought 2000]; 2739 mM-1 s-1 for NAD+ (25°C, pH 7.8, mutant enzyme Y415F) [Vought 2000]
kcat/KM in Leuconostoc mesenteroides: 2822 mM-1 s-1 for NAD+ (25°C, pH 7.8, mutant enzyme K182R) [Vought 2000]; 2889 mM-1 s-1 for D-glucose 6-phosphate (25°C, pH 7.8, cosubstrate: NAD+, mutant enzyme Y179F) [Vought 2000]; 2939 mM-1 s-1 for NAD+ (25°C, pH 7.8, mutant enzyme T14S) [Vought 2000]; 3123 mM-1 s-1 for NAD+ (25°C, pH 7.8, mutant enzyme K182Q) [Vought 2000]; 3140 mM-1 s-1 for D-glucose 6-phosphate (25°C, pH 7.8, cosubstrate: NADP+, mutant enzyme Q47A) [Vought 2000]; 3206 mM-1 s-1 for D-glucose 6-phosphate (25°C, pH 7.8, cosubstrate: NADP+, mutant enzyme T14S) [Vought 2000]; 3474 mM-1 s-1 for D-glucose 6-phosphate (25°C, pH 7.8, cosubstrate: NAD+, mutant enzyme Q47E) [Vought 2000]; 3814 mM-1 s-1 for D-glucose 6-phosphate (25°C, pH 7.8, cosubstrate: NAD+, mutant enzyme K182Q) [Vought 2000]; 4760 mM-1 s-1 for D-glucose 6-phosphate (25°C, pH 7.8, cosubstrate: NAD+, mutant enzyme T14A) [Vought 2000]; 4993 mM-1 s-1 for D-glucose 6-phosphate (25°C, pH 7.8, cosubstrate: NAD+, mutant enzyme R46E) [Vought 2000]; 5043 mM-1 s-1 for D-glucose 6-phosphate (25°C, pH 7.8, cosubstrate: NAD+, mutant enzyme Y415F) [Vought 2000]; 5778 mM-1 s-1 for NADP+ (25°C, pH 7.8, mutant enzyme D374Q) [Vought 2000]; 6012 mM-1 s-1 for D-glucose 6-phosphate (25°C, pH 7.8, cosubstrate: NAD+, mutant enzyme Q47A) [Vought 2000]; 6579 mM-1 s-1 for NADP+ (25°C, pH 7.8, mutant enzyme Q47E) [Vought 2000]; 7364 mM-1 s-1 for NADP+ (25°C, pH 7.8, mutant enzyme T14A) [Vought 2000]; 7799 mM-1 s-1 for D-glucose 6-phosphate (25°C, pH 7.8, cosubstrate: NAD+, mutant enzyme T14S) [Vought 2000]; 15500 mM-1 s-1 for NADP+ (25°C, pH 7.8, mutant enzyme K343Q) [Vought 2000]; 18870 mM-1 s-1 for NADP+ (25°C, pH 7.8, mutant enzyme Y179F) [Vought 2000]; 27050 mM-1 s-1 for NADP+ (25°C, pH 7.8, mutant enzyme T14S) [Vought 2000]; 29230 mM-1 s-1 for NADP+ (25°C, pH 7.8, mutant enzyme Y415F) [Vought 2000]; 31400 mM-1 s-1 for NADP+ (25°C, pH 7.8, mutant enzyme Q47A) [Vought 2000]; 33900 mM-1 s-1 for NADP+ (25°C, pH 7.8, mutant enzyme K343R) [Vought 2000]; 39080 mM-1 s-1 for NADP+ (25°C, pH 7.8, mutant enzyme K182R) [Vought 2000]; 46760 mM-1 s-1 for NADP+ (25°C, pH 7.8, mutant enzyme K182Q) [Vought 2000]; 16.5 mM-1 s-1 for D-glucose 6-phosphate (25°C, pH 7.6, cosubstrate: NADP+, mutant enzyme K21Q) [Lee 1992]; 569 mM-1 s-1 for D-glucose 6-phosphate (25°C, pH 7.6, cosubstrate: NAD+, mutant enzyme K21Q) [Lee 1992]; 2435 mM-1 s-1 for D-glucose 6-phosphate (25°C, pH 7.6, cosubstrate: NADP+, mutant enzyme K21R) [Lee 1992]; 2956 mM-1 s-1 for D-glucose 6-phosphate (25°C, pH 7.6, cosubstrate: NADP+, wild-type enzyme) [Lee 1992]
kcat/KM in Leuconostoc mesenteroides: 3762 mM-1 s-1 for D-glucose 6-phosphate (25°C, pH 7.6, cosubstrate: NAD+, mutant enzyme K21R) [Lee 1992]; 7031 mM-1 s-1 for NAD+ (25°C, pH 7.6, wild-type enzyme) [Lee 1992]; 10540 mM-1 s-1 for D-glucose 6-phosphate (25°C, pH 7.6, cosubstrate: NAD+, wild-type enzyme) [Lee 1992]; 65250 mM-1 s-1 for NADP+ (25°C, pH 7.6, wild-type enzyme) [Lee 1992]
Specific activity in Leuconostoc mesenteroides: a method is described which enables one to assay simultaneously the NAD+- and NADP+-linked reactions of dehydrogenases which can utilize both coenzymes. The method is based on the fact that the thionicotinamide analogs of NADH and NADPH absorb light maximally at 400 nm, a wavelength sufficiently far removed from the absorbance maximum of NADH and NADPH to permit measurements of the simultaneous reduction of NAD+ (or NADP+) and the thionicotinamide analog of NADP+ (or NAD+). Application of the method to glucosed 6-phosphate dehydrogenase from Leuconostoc mesenteroides reveals differential effects of glucose 6-phosphate concentration on the NAD+- and NADP+-linked reactions catalyzed by this enzyme which can not be detected by conventional assay procedures and which may have regulatory significance [Levy 1997]; 715 µmol/min/mg (25°C, pH 7.6, wild-type enzyme) [Lee 1992]
Variants in Leuconostoc mesenteroides: R46A (mutant glucose-6-phosphate dehydrogenases with coenzyme specificity that favors NAD+, whereas the wild-type enzyme prefers NADP+ as coenzyme) [Levy 1996]; R46A (the enzyme's Km and Ki values for NADP+ are greatly increased (2-3 orders of magnitude)) [Levy 1996]; R46C (mutant glucose-6-phosphate dehydrogenases with coenzyme specificity that favors NAD+, whereas the wild-type enzyme prefers NADP+ as coenzyme) [Levy 1996]; R46Q (the enzyme's Km and Ki values for NADP+ are greatly increased (2-3 orders of magnitude)) [Levy 1996]; D177N kcat/KM for D-glucose 6-phosphate (with cosubstrate NADP+) is fold lower than the value for the wild-type enzyme, kcat/KM for NADP+ is fold lower than the value for the wild-type enzyme, kcat/KM for D-glucose 6-phosphate (with cosubstrate NAD) is fold lower than the value for the wild-type enzyme, kcat/KM for D-glucose 6-phosphate (with cosubstrate NAD+) is fold lower than the value for the wild-type enzyme [Cosgrove 1998]; H178N kcat/KM for D-glucose 6-phosphate (with cosubstrate NADP+) is fold lower than the value for the wild-type enzyme, kcat/KM for NADP+ is fold lower than the value for the wild-type enzyme, kcat/KM for D-glucose 6-phosphate (with cosubstrate NAD) is fold lower than the value for the wild-type enzyme, kcat/KM for D-glucose 6-phosphate (with cosubstrate NAD+) is fold lower than the value for the wild-type enzyme [Cosgrove 1998]; H250N kcat/KM for D-glucose 6-phosphate (with cosubstrate NADP+) is fold lower than the value for the wild-type enzyme, kcat/KM for NADP+ is fold lower than the value for the wild-type enzyme, kcat/KM for D-glucose 6-phosphate (with cosubstrate NAD) is fold lower than the value for the wild-type enzyme, kcat/KM for D-glucose 6-phosphate (with cosubstrate NAD+) is fold lower than the value for the wild-type enzyme [Cosgrove 1998]; D177N (absence of a negatively charged aspartate at 177 accounts for the decrease in catalytic activity at pH 7.8) [Cosgrove 2000]; D374Q (kcat/Km for D-glucose 6-phosphate is 7.7fold lower compared to kcat/KM of wild-type enzyme, kcat/Km for NADP+ is 7.3fold lower compared to kcat/KM of wild-type enzyme, kcat/Km for NAD+ is 12.2fold lower compared to kcat/KM of wild-type enzyme) [Vought 2000]; K182Q (kcat/Km for D-glucose 6-phosphate is 127fold lower compared to kcat/KM of wild-type enzyme, kcat/Km for NADP+ is 1.1fold higher compared to kcat/KM of wild-type enzyme, kcat/Km for NAD+ is 1.4fold lower compared to kcat/KM of wild-type enzyme) [Vought 2000]
Variants in Leuconostoc mesenteroides: K182R (kcat/Km for D-glucose 6-phosphate is 81fold lower compared to kcat/KM of wild-type enzyme, kcat/Km for NADP+ is 1.1fold lower compared to kcat/KM of wild-type enzyme, kcat/Km for NAD+ is 1.6fold lower compared to kcat/KM of wild-type enzyme) [Vought 2000]; K343Q (kcat/Km for D-glucose 6-phosphate is 445fold lower compared to kcat/KM of wild-type enzyme, kcat/Km for NADP+ is 2.7fold lower compared to kcat/KM of wild-type enzyme, kcat/Km for NAD+ is 2.6fold lower compared to kcat/KM of wild-type enzyme) [Vought 2000]; K343R (kcat/Km for D-glucose 6-phosphate is 23fold lower compared to kcat/KM of wild-type enzyme, kcat/Km for NADP+ is 1.2fold lower compared to kcat/KM of wild-type enzyme, kcat/Km for NAD+ is 2fold lower compared to kcat/KM of wild-type enzyme) [Vought 2000]; P149G (kcat/Km for D-glucose 6-phosphate is 890fold lower compared to kcat/KM of wild-type enzyme, kcat/Km for NADP+ is 120fold lower compared to kcat/KM of wild-type enzyme, kcat/Km for NAD+ is 448fold lower compared to kcat/KM of wild-type enzyme) [Vought 2000]; P149V (kcat/Km for D-glucose 6-phosphate is 5933fold lower compared to kcat/KM of wild-type enzyme, kcat/Km for NADP+ is 1265fold lower compared to kcat/KM of wild-type enzyme, kcat/Km for NAD+ is 3843fold lower compared to kcat/KM of wild-type enzyme) [Vought 2000]; Q47A (kcat/Km for D-glucose 6-phosphate is 1.1fold higher compared to kcat/KM of wild-type enzyme, kcat/Km for NADP+ is 1.3fold lower compared to kcat/KM of wild-type enzyme, kcat/Km for NAD+ is 1.8fold lower compared to kcat/KM of wild-type enzyme) [Vought 2000]; Q47E (kcat/Km for D-glucose 6-phosphate is 1.3fold lower compared to kcat/KM of wild-type enzyme, kcat/Km for NADP+ is 6.4fold lower compared to kcat/KM of wild-type enzyme, kcat/Km for NAD+ is 1.7fold lower compared to kcat/KM of wild-type enzyme) [Vought 2000]; R46E (kcat/Km for D-glucose 6-phosphate is 4.8fold lower compared to kcat/KM of wild-type enzyme, kcat/Km for NADP+ is 1406fold lower compared to kcat/KM of wild-type enzyme, kcat/Km for NAD+ is 6.7fold lower compared to kcat/KM of wild-type enzyme) [Vought 2000]; T14A (kcat/Km for D-glucose 6-phosphate is 1.8fold lower compared to kcat/KM of wild-type enzyme, kcat/Km for NADP+ is 5.7fold lower compared to kcat/KM of wild-type enzyme, kcat/Km for NAD+ is 12.8fold lower compared to kcat/KM of wild-type enzyme) [Vought 2000]; T14S (kcat/Km for D-glucose 6-phosphate is 1.1fold higher compared to kcat/KM of wild-type enzyme, kcat/Km for NADP+ is 1.6fold lower compared to kcat/KM of wild-type enzyme, kcat/Km for NAD+ is 1.5fold lower compared to kcat/KM of wild-type enzyme) [Vought 2000]
Variants in Leuconostoc mesenteroides: Y179F (kcat/Km for D-glucose 6-phosphate is 4.9fold lower compared to kcat/KM of wild-type enzyme, kcat/Km for NADP+ is 2.2fold lower compared to kcat/KM of wild-type enzyme, kcat/Km for NAD+ is 1.7fold lower compared to kcat/KM of wild-type enzyme) [Vought 2000]; Y415F (kcat/Km for D-glucose 6-phosphate is 1.2fold lower compared to kcat/KM of wild-type enzyme, kcat/Km for NADP+ is 1.4fold lower compared to kcat/KM of wild-type enzyme, kcat/Km for NAD+ is 1.6fold lower compared to kcat/KM of wild-type enzyme) [Vought 2000]; D205C (enzyme variant with cysteine close to the dimer interface, about 30% loss of specific activity compared to wild-type enzyme shows changes in activity and the efficacy of immobilization.) [Simons 2013]; D453C (enzyme variant with cysteine far from the active center, no significant loss in specific activity compared to wild-type enzyme, in contrast to wild-type enzyme, the mutant enzyme is readily immobilited) [Simons 2013]; L218C (enzyme variant with cysteine close to the active center, about 30% loss of specific activity compared to wild-type enzyme, the mutant enzyme shows almost complete immobilization but poor carrier activity) [Simons 2013]; K21Q (kcat/Km for D-glucose 6-phosphate in the NADP+-dependent reaction is 76.2fold lower compared to wild-type value, kcat/Km for D-glucose 6-phosphate in the NAD+-dependent reaction is 28.5fold lower compared to wild-type value) [Lee 1992]; K21R (kcat/Km for D-glucose 6-phosphate in the NADP+-dependent reaction is 1.9fold lower compared to wild-type value, kcat/Km for D-glucose 6-phosphate in the NAD+-dependent reaction is 1.4fold lower compared to wild-type value) [Lee 1992]
Subunits in Leuconostoc mesenteroides: dimer [Levy 1996]; homodimer (2 * 54000) [Cosgrove 2000]; x * 54316, calculated from sequence [Lee 1991]; x * 69000, SDS-PAGE [Simons 2013]; x * 55000, the enzyme is active as monomer, SDS-PAGE [Ravera 2010]
Molecular weight in Leuconostoc mesenteroides: 54000 Da (2 * 54000) [Cosgrove 2000]; 54316 x * 54316, calculated from sequence [Lee 1991]; 69000 Da (x * 69000, SDS-PAGE) [Simons 2013]; 55000 Da (x * 55000, the enzyme is active as monomer, SDS-PAGE) [Ravera 2010]
pH optimum in Leuconostoc mesenteroides: 7.6 (assay at) [Levy 1996, Lee 1992, Adams 1993]; 7.8 (assay at) [Vought 2000, LaDine 1991]; 7.5 (assay at) [Simons 2013]
pH range in Leuconostoc mesenteroides: log-log plots of the dependence of kcat and kcat/Km on pH for both D177N and wild-type enzyme. The kcat profile for mutant enzyme D177N shows a nearly linear increase from pH 5 until wild-type-like activity is regained at pH 10. Above pH 10 the kcat decreases precipitously. Linear regression of the data in the pH range 5-10 produces a slope of 0.9 [Cosgrove 2000]
Temperature optimum in Leuconostoc mesenteroides: 25 °C (assay at) [Levy 1983, Levy 1996, Vought 2000, LaDine 1991, Lee 1992, Adams 1993]; 25 assay at [Cosgrove 1998]; 30 °C (assay at) [Simons 2013]
pI in Leuconostoc mesenteroides: calculated from sequence 4.7 [Lee 1991]
Thermal stability in Leuconostoc mesenteroides: 49 °C (first order rate constant for inactivation is 0.05/min. Protection by 72 mM NAD+ or by 6.3 mM glucose 6-phosphate or 72 mM NADP+) [Kurlandsky 1988]; the enzyme is rapidly inactivated by micromolar concentrations of Fe2+ and H2O2. Fe2+ binds to the glucose 6-phosphate binding site and interaction of the enzyme-bound Fe2+ with H2O2 leads to the oxidative modification of amino acids essential for enzyme activity. Partially inactivated enzyme remains predominantly in the dimeric form, and no change in the apparent affinity of the remaining active subunits for substrate is observed. Partial inactivation leads to a decrease in the thermal stability of the remaining activity. This decrease in thermal stability could be largely overcome by the addition of glucose 6-phosphate. Thus, although exposure to H2O2 and Fe2+ results in the irreversible inactivation of the enzyme, the resulting modification is selective, leads to the formation of heterodimers of both active and inactive subunits, and does not appear to cause large scale structural changes [Szweda 1992]
Stability in Leuconostoc mesenteroides: chymotrypsin inactivates. First order rate constant for inactivation is 0.02/min. Protection by 72 mM NAD+ or by 6.3 mM glucose 6-phosphate or 72 mM NADP+ [Kurlandsky 1988]; pronase inactivates. First order rate constant for inactivation is 0.012/min. Protection by 72 mM NAD+ or by 6.3 mM glucose 6-phosphate or 72 mM NADP+ [Kurlandsky 1988]; thermolysin inactivates. First order rate constant for inactivation is 0.057/min. Protection by 72 mM NAD+ or by 6.3 mM glucose 6-phosphate or 72 mM NADP+ [Kurlandsky 1988]; trypsin inactivates. First order rate constant for inactivation is 0.025/min. Protection by 72 mM NAD+ or by 6.3 mM glucose 6-phosphate or 72 mM NADP+ [Kurlandsky 1988]; eluted mutant enzyme D453C shows almost double the activity of the immobilized enzyme, which is consistent with 49% activity loss due to immobilization. Mutant enzyme D205C produces a 1.8-fold higher activity compared to its immobilized state. Eluted mutant enzyme L218C shows 9.9 times the activity of its immobilized state [Simons 2013]; both after non-denaturing and after denaturing electrophoretic separation (SDS-PAGE) and blotting Leuconostoc mesenteroides G6PD retains its complete catalytic activity [Ravera 2010]
Storage in Leuconostoc mesenteroides: 4°C, 8 months, enzym variants L218C, D205C or D453C, no loss of activity [Simons 2013]
Organic solvents in Leuconostoc mesenteroides: urea (4 M. First order rate constant for inactivation is 0.019/min. Protection by 72 mM NAD+ or by 6.3 mM glucose 6-phosphate or 72 mM NADP+) [Kurlandsky 1988]; guanidine-HCl (between 0.9 and 1.2 M denaturant the enzyme undergoes a conformational change, exposing tryptophan residues to solvent, with some loss of secondary structure and a complete loss of enzymatic activity but without dimer dissociation to subunits. This inactive, partially unfolded, dimeric intermediate was susceptible to slow aggregation. A second equilibrium transition, reflecting extensive unfolding and dimer dissociation, occurrs at denaturant concentrations above 1.4 M. In the denaturant concentration range of 1.7-1.9 M the fluorescence change occurrs in two distinct steps. The first step involves a large, very rapid drop in fluorescence whose rate is strongly dependent on the denaturant concentration. This is followed by a small, relatively slow rise in the emission intensity, the rate of which is independent of denaturant concentration. Enzymatic activity is lost with a denaturant-concentration-dependent rate, which is approx. 3times slower than the rate of the first step in fluorescence change. A denaturation mechanism incorporating several unfolding intermediates and which accounts for all the above results is presented and discussed. While the fully unfolded enzyme regains up to 55% of its original activity upon dilution of denaturant to a concentration that would be expected to support native enzyme, denaturation intermediates are able to reactivate only minimally and in fact are found to aggregate and precipitate out of solution) [Plomer 1992]; guanidine-HCl (in 4 M guanidine hydrochloride, the dimeric enzyme dissociates to subunits and is extensively unfolded) [Plomer 1993]
Crystal structure in Leuconostoc mesenteroides: cocrystallization of and mutant enzyme Q365, mutant enzymen S215, mutant enzyme S215 with NAD+ and mutant enzyme Q365 with NADP+, hanging-drop vapour diffusion method, structures of NADP+- and NAD+-complexed enzymes are determined at 2.2 and 2.5 A resolution [Naylor 2001]; the three-dimensional structure of the H240N glucose 6-phosphate dehydrogenase is determined at 2.5 A resolution. Crystals are grown in the presence of either glucose 6-phosphate and NAD+ or glucose 6-phosphate and NADP+, hanging drop vapor diffusion method with 2.27 M ammonium sulfate [Cosgrove 1998]; hanging drop vapor diffusion technique, determination of the three-dimensional structure of the D177N mutant enzyme by X-ray cryocrystallography in the presence of NAD+ and in the presence of glucose 6-phosphate plus NADPH. The structure of a glucose 6-phosphate complex of a mutant (Q365C) with normal enzyme activity is also determined and substrate binding compared [Cosgrove 2000]; crystallized from phosphate buffer in a form suitable for X-ray crystallographic studies. The crystals diffract to better than 2.4 A. The space group is P3(1)21 (P3(2)21), a = 105.8 A, c = 225.1 A, V = 2.18 X 10(6) A(3). The asymmetric unit probably contains a single dimer [Adams 1983]; hanging drop method, crystallization of six cysteine-containing mutants (Q56C, S61C, S132C, S215C, Q365C, S428C) of the enzyme and the successful preparation and crystallization of a heavy atom derivative of mutant enzyme S215C [Adams 1993]
Cloning in Leuconostoc mesenteroides: expressed in Escherichia coli strain SU294 [Levy 1996]; expression in Escherichia coli K-12 on pBR322 [Murphy 1987]; expression in Escherichia coli [Lee 1991, Lee 1992]
Purification in Leuconostoc mesenteroides: mutant enzymes H250N, D177N and H178N [Cosgrove 1998]

Enzyme: EC 1.1.1.363: glucose-6-phosphate dehydrogenase [NAD(P)+].

References:
[Naylor 2001] Naylor, C.E., Gover, S.; Basak, A.K.; Cosgrove, M.S.; Levy, H.R.; Adams, M.J. NADP+ and NAD+ binding to the dual coenzyme specific enzyme Leuconostoc mesenteroides glucose 6-phosphate dehydrogenase: different interdomain hinge angles are seen in different binary and ternary complexes (2001), Acta Crystallogr. Sect. D, 57, 635-648.
[Levy 1983] Levy, H.R.; Christoff, M.; Ingulli, J.; Ho, E.M. Glucose-6-phosphate dehydrogenase from Leuconostoc mesenteroides: revised kinetic mechanism and kinetics of ATP inhibition (1983), Arch. Biochem. Biophys., 222, 473-488.
[Kurlandsky 1988] Kurlandsky, S.B.; Hilburger, A.C.; Levy, H.R. Glucose-6-phosphate dehydrogenase from Leuconostoc mesenteroides: ligand-induced conformational changes (1988), Arch. Biochem. Biophys., 264, 93-102.
[Levy 1996] Levy, H.R.; Vought, V.E.; Yin, X.; Adams, M.J. Identification of an arginine residue in the dual coenzyme-specific glucose-6-phosphate dehydrogenase from Leuconostoc mesenteroides that plays a key role in binding NADP+ but not NAD+ (1996), Arch. Biochem. Biophys., 326, 145-151.
[Cosgrove 1998] Cosgrove, M.S.; Naylor, C.; Paludan, S.; Adams, M.J.; Levy, H.R. On the mechanism of the reaction catalyzed by glucose 6-phosphate dehydrogenase (1998), Biochemistry, 37, 2759-2767.
[Cosgrove 2000] Cosgrove, M.S.; Gover, S.; Naylor, C.E.; Vandeputte-Rutten, L.; Adams, M.J.; Levy, H.R. An examination of the role of asp-177 in the His-Asp catalytic dyad of Leuconostoc mesenteroides glucose 6-phosphate dehydrogenase: X-ray structure and pH dependence of kinetic parameters of the D177N mutant enzyme (2000), Biochemistry, 39, 15002-15011.
[Vought 2000] Vought, V.; Ciccone, T.; Davino, M.H.; Fairbairn, L.; Lin, Y.; Cosgrove, M.S.; Adams, M.J.; Levy, H.R. Delineation of the roles of amino acids involved in the catalytic functions of Leuconostoc mesenteroides glucose 6-phosphate dehydrogenase (2000), Biochemistry, 39, 15012-15021.
[Plomer 1992] Plomer, J.J.; Gafni, A. Denaturation of glucose-6-phosphate dehydrogenase from Leuconostoc mesenteroides by guanidine hydrochloride; identification of inactive, partially unfolded, dimeric intermediates (1992), Biochim. Biophys. Acta, 1122, 234-242.
[Plomer 1993] Plomer, J.J.; Gafni, A. Renaturation of glucose-6-phosphate dehydrogenase from Leuconostoc mesenteroides after denaturation in 4 M guanidine hydrochloride: kinetics of aggregation and reactivation (1993), Biochim. Biophys. Acta, 1163, 89-96.
[Murphy 1987] Murphy, N.B.; McConnell, D.J.; Schwarz, T.F. Expression of the gene for NAD-dependent glucose-6-phosphate dehydrogenase from Leuconostoc mesenteroides cloned in Escherichia coli K-12 (1987), J. Bacteriol., 169, 334-339.
[Levy 1997] Levy, H.R.; Daouk, G.H. Simultaneous analysis of NAD- and NADP-linked activities of dual nucleotide-specific dehydrogenases. Application to Leuconostoc mesenteroides glucose-6-phosphate dehydrogenase (1997), J. Biol. Chem., 254, 4843-4837.
[Adams 1983] Adams, M.J.; Levy, H.R.; Moffat, K. Crystallization and preliminary x-ray data for glucose-6-phosphate dehydrogenase from Leuconostoc mesenteroides (1983), J. Biol. Chem., 258, 5867-5868.
[Lee 1991] Lee, W.T.; Flynn, T.G.; Lyons, C.; Levy, H.R. Cloning of the gene and amino acid sequence for glucose 6-phosphate dehydrogenase from Leuconostoc mesenteroides (1991), J. Biol. Chem., 266, 13028-13034.
[LaDine 1991] LaDine, J.R.; Carlow, D.; Lee, W.T.; Cross, R.L.; Flynn, T.G.; Levy, H.R. Interaction of Leuconostoc mesenteroides glucose-6-phosphate dehydrogenase with pyridoxal 5'-diphospho-5'-adenosine. Affinity labeling of Lys-21 and Lys-343 (1991), J. Biol. Chem., 266, 5558-5562.
[Szweda 1992] Szweda, L.I.; Stadtman, E.R. Iron-catalyzed oxidative modification of glucose-6-phosphate dehydrogenase from Leuconostoc mesenteroides. Structural and functional changes (1992), J. Biol. Chem., 267, 3096-3100.
[Simons 2013] Simons, J.R.; Mosisch, M.; Torda, A.E.; Hilterhaus, L. Site directed immobilization of glucose-6-phosphate dehydrogenase via thiol-disulfide interchange: influence on catalytic activity of cysteines introduced at different positions (2013), J. Biotechnol., 167, 1-7.
[Ravera 2010] Ravera, S.; Calzia, D.; Morelli, A.; Panfoli, I. Oligomerization studies of Leuconostoc mesenteroides G6PD activity after SDS-PAGE and blotting (2010), Mol. Biol., 44, 472-476.
[Lee 1992] Lee, W.T.; Levy, H.R. Lysine-21 of Leuconostoc mesenteroides glucose 6-phosphate dehydrogenase participates in substrate binding through charge-charge interaction (1992), Protein Sci., 1, 329-334.
[Adams 1993] Adams, M.J.; Basak, A.K.; Gover, S.; Rowland, P.; Levy, H.R. Site-directed mutagenesis to facilitate X-ray structural studies of Leuconostoc mesenteroides glucose 6-phosphate dehydrogenase (1993), Protein Sci., 2, 859-662.
[Cumana 2013] Cumana, S.; Simons, J.; Liese, A.; Hilterhaus, L.; Smirnova, I. Immobilization of glucose 6-phosphate dehydrogenase in silica-based hydrogels: A comparative study (2013), J. Mol. Catal. B, 85-86, 220-228.